UBL4B
Organism: Homo sapiens
Identifier: Q8N7F7
Protein name: Ubiquitin-like protein 4B

Regulation collected from pathway and interaction resources:
1. Signalling regulators without a cited paper, each activates UBL4B: STK3 [Wang]
2. Binding partners, no direction known: BAG6 [HINT, HuRI; PMID 33961781]; TRAF4 [HuRI, IntAct; PMID 25416956, 31515488, 32296183]

Intercellular roles and location: intracellular